TRNA modification in Salmonella paratyphi C (strain RKS4594)

Class: tRNA modification

Member: tRNA-cytidine(32) 2-sulfurtransferase, gene ttcA (SPC_2080), UniProt C0Q3V6, EC 2.8.1.-
  cytidine(32) in tRNA + S-sulfanyl-L-cysteinyl-[cysteine desulfurase] + AH2 + ATP => 2-thiocytidine(32) in tRNA + L-cysteinyl-[cysteine desulfurase] + A + AMP + diphosphate + H(+) [RHEA:57048]
  Cofactors: Mg(2+), [4Fe-4S] cluster
  Location: Cytoplasm
  Evidence for the pathway: by sequence model
